PDE4D: innate immunity interactions
Curated in InnateDB. Organism: Homo sapiens.

- APP physically associates with PDE4D (physical association). protein array, PMID 21832049